SH2D1A: innate immunity interactions
Curated in InnateDB. Organism: Homo sapiens.

- CD244 physically associates with SH2D1A (physical association). anti bait coimmunoprecipitation, natural killer cell, lyphoma cell line, PMID 15187115
- CD247 physically associates with SH2D1A (physical association). anti bait coimmunoprecipitation, T cell, T-lymphocyte cell line, PMID 22912825